Left side:
- N-(acetyl)-sphing-4-enine [N-acetylsphingosine]: CHEBI:46979; formula C20H39NO3, charge 0; SMILES CCCCCCCCCCCCC/C=C/[C@@H](O)[C@H](CO)NC(C)=O
- a 1,2-diacyl-sn-glycero-3-phosphoethanolamine [1,2-diacyl-sn-glycero-3-phosphoethanolamine zwitterion]: CHEBI:64612; formula C7H12NO8PR2, charge 0; SMILES [1*]C(=O)OC[C@H](COP(=O)([O-])OCC[NH3+])OC([2*])=O
Right side:
- 1-O-acyl-N-(acetyl)-sphing-4-enine [1-O-acyl-N-acetylsphingosine]: CHEBI:84483; formula C21H38NO4R, charge 0; SMILES *C(=O)OC[C@H](NC(C)=O)[C@H](O)/C=C/CCCCCCCCCCCCC
- a 1-acyl-sn-glycero-3-phosphoethanolamine [1-acyl-sn-glycero-3-phosphoethanolamine zwitterion]: CHEBI:64381; formula C6H13NO7PR, charge 0; SMILES [1*]C(=O)OC[C@@H](O)COP(=O)([O-])OCC[NH3+]
Reaction SMILES (left to right): CCCCCCCCCCCCC/C=C/[C@@H](O)[C@H](CO)NC(C)=O.[1*]C(=O)OC[C@H](COP(=O)([O-])OCC[NH3+])OC([2*])=O>>*C(=O)OC[C@H](NC(C)=O)[C@H](O)/C=C/CCCCCCCCCCCCC.[1*]C(=O)OC[C@@H](O)COP(=O)([O-])OCC[NH3+]
Status: approved, chemically balanced.

Enzymes curated in Swiss-Prot (5 proteins, 5 organisms):
- Bos taurus (Bovine): PLA2G15, Lysosomal phospholipase A and acyltransferase (Q8WMP9; physiological direction left-to-right; experimental; PMID:9525960)
- Mus musculus (Mouse): Pla2g15, Lysosomal phospholipase A and acyltransferase (Q8VEB4; physiological direction left-to-right; experimental; PMID:16837646)
- Canis lupus familiaris (Dog) (Canis familiaris): PLA2G15, Lysosomal phospholipase A and acyltransferase (Q6XPZ3; physiological direction left-to-right; by similarity)
- Homo sapiens (Human): PLA2G15, Lysosomal phospholipase A and acyltransferase (Q8NCC3; physiological direction left-to-right; by similarity)
- Rattus norvegicus (Rat): Pla2g15, Lysosomal phospholipase A and acyltransferase (Q675A5; physiological direction left-to-right; by similarity)

Literature: PMID:16837646, PMID:9525960

These participants make up RHEA:44532: N-(acetyl)-sphing-4-enine + a 1,2-diacyl-sn-glycero-3-phosphoethanolamine = 1-O-acyl-N-(acetyl)-sphing-4-enine + a 1-acyl-sn-glycero-3-phosphoethanolamine
General form of 3 reaction(s):
- 1-hexadecanoyl-2-(9Z-octadecenoyl)-sn-glycero-3-phosphoethanolamine + N-(acetyl)-sphing-4-enine = 1-(9Z-octadecenoyl)-N-(acetyl)-sphing-4-enine + 1-hexadecanoyl-sn-glycero-3-phosphoethanolamine (RHEA:38823)
- 1-hexadecanoyl-2-(9Z,12Z-octadecadienoyl)-sn-glycero-3-phosphoethanolamine + N-(acetyl)-sphing-4-enine = 1-(9Z,12Z-octadecadienoyl)-N-acetylsphing-4-enine + 1-hexadecanoyl-sn-glycero-3-phosphoethanolamine (RHEA:38835)
- 1-hexadecanoyl-2-(5Z,8Z,11Z,14Z-eicosatetraenoyl)-sn-glycero-3-phosphoethanolamine + N-(acetyl)-sphing-4-enine = 1-(5Z,8Z,11Z,14Z)-eicosatetraenoyl-N-(acetyl)-sphing-4-enine + 1-hexadecanoyl-sn-glycero-3-phosphoethanolamine (RHEA:38839)
